DEFA3: pathway-derived functional interactions
Reactome functional interaction network. Organism: Homo sapiens.

- DEFA3 is acted on by [expression control] CEBPA.
- DEFA3 is functionally linked, without direction, to [same complex, shared input] CD4.